Pathway figure: Role and mechanism of USPs family
Paper: Ubiquitin-specific proteases in inflammatory bowel disease-related signalling pathway regulation. Rirong Chen, et al. Cell Death Dis. 2022 Feb;13(2):139. PMC8831562, F1
Text mining of the figure suggests these Mus musculus genes: us, Cyld, Usp30, Usp8, Usp19, Usp9x, Usp16, Usp7

Caption: During the ubiquitination process, the cysteine group of the ubiquitin-activating enzyme (E1) conjugates the C-terminal carboxyl group of ubiquitin to initiate ubiquitination with assumption of an ATP. Subsequently, the ubiquitin-conjugating enzyme (E2) binds to E1 and activated ubiquitin complex, catalysing the ubiquitin transfer from E1 to the active site of E2 through transesterification reaction. Then the ubiquitin-protein ligase (E3) establishes an isopeptide bond with C-terminal glycine on ubiquitin and lysine on substrate to form a ubiquitin-substrate complex. Ubiquitin can be conjugated by another ubiquitin to form a polyubiquitin chain via seven Lys residues (Lys6, 11, 27, 29, 33, 48 and 63) or Met1 by E1/E2/E3 recruitment. Once marked by a ubiquitin chain especially Lys48-linked chain, substrate tends to be degraded by proteasome. However, this process can be reversed by DUBs including multiple USPs. For example, CYLD can deubiquitinates Met1- and Lys63-linked polyubiquitin chains for signalling []; USP30, the only human USP that inserted in the outer mitochondrial membrane, deubiquitinates Lys6-linked di-ubiquitin for mitophagy []; USP8 deubiquitinates Lys11 for autophagy regulation []; USP19 deubiquitinates Lys27-linked polyubiquitination for innate immune responses []; USP9X is implicated to deubiquitinate Lys29-linked polyubiquitination []; USP16 deubiquitinates Lys33-linked polyubiquitination for signalling []; USP7 deubiquitinates Lys48-linked polyubiquitin chains for suppression of proteasomal degradation []. With specific USP domain, USPs can recognized the ubiquitin and catalyse the cleavage of polyubiquitin chains in the proximal, middle or distal linkage.
